Possible Homo sapiens genes, matched automatically to the figure's text: MAVS, TBK1, IRF3, USP25, CNTN1
Possible Mus musculus genes, matched automatically to the figure's text: Mavs, Tbk1, Irf3, Usp25, Cntn1

Caption: Black arrows indicate the RIG-I/MAVS-mediated type I IFN signaling pathway. The dotted line indicates the induction of miR-200c following virus infection. The blue lines indicate the interaction between miR-200c and CNTN1/USP25. The red arrows indicate the process of CNTN1-mediated proteasomal degradation of MAVS.
Paper: MicroRNA-200c-targeted contactin 1 facilitates the replication of influenza A virus by accelerating the degradation of MAVS. Shuai Xu, et al. PLoS Pathog. 2022 Feb;18(2):e1010299. PMC8849533, F8
Pathway figure: Working model of the role of CNTN1 in the regulation of MAVS-mediated signaling and influenza A virus replication
